Pathway figure: Crosstalk between hepatocytes, hepatic nonparenchymal cells, and ncRNA during the pathology of NAFLD
Paper: The Crosstalk between Fat Homeostasis and Liver Regional Immunity in NAFLD. Minjuan Ma, et al. J Immunol Res. 2019;2019:3954890. PMC6335683, F1
Automatic matches of the figure's words to Homo sapiens gene names (unchecked): TG, STAT3, SOCS3, MIR373, IL6, LOX, MALAT1, WNT1, CD36

Caption: Crosstalk between hepatocytes, hepatic nonparenchymal cells, and ncRNA during the pathology of NAFLD. (1) Hepatic steatosis. Obesity and LPS from the intestine promote the release of proinflammatory cytokines TNF-α and IL-6 from KCs and adipocytes, which interact with ligands on the hepatocyte membrane. TNF-α activates SREBP-1c via the JAK/STAT3/SOCS-3 pathway, which activates FASN and ACC to promote hepatic TG accumulation. IL-6 upregulates IL-6 and SOCS-3 by NIK/NF-κB. The FFAs released from the FFA pool in the adipocytes directly activate PPARγ, which upregulates SREBP-1c to promote TG accumulation through other pathways. IR causes liver overload of glucose and insulin, and glucose activates ChREBP, which not only activates FASN and ACC but also activates SREBP-1c. Eventually, TG overload in hepatocytes causes hepatic steatosis. (2) NASH. Deregulation of adipocytes causes an increase in leptin levels, but adiponectin levels decrease. Decreased adiponectin causes a decrease in the release of the anti-inflammatory factor IL-10 from KCs, thereby promoting inflammation. TG overload causes excessive mitochondrial β-oxidation, which produces large amounts of ROS, which causes OS, causing KCs to release large amounts of proinflammatory factors (TNF-α, IL-6, and TGF-β) and FasL. Upon recognition of TNF-α and FasL with ligands on the hepatocyte membrane, they induce the formation of a death-inducing signaling complex (DISC), which induces hepatocyte apoptosis via the caspase pathway. Leptin can promote the release of TGF-β by KCs. After binding of TGF-β to ligand recognition on HSCs, liver fibrosis is promoted through the SMAD/Col-1 pathway. Lipids can induce NK and NKT release of apoptotic factors IFN-γ, FasL, and TNF-α. Activated NKT activates DCs, which produce IL-12 that stimulates NKT and ultimately aggravates inflammation and apoptosis. microRNA-373 (miR-373) reduces inflammation by inhibiting the AKT-mTOR-S6K signaling pathway, which inhibits IL-6 production; miR-7a upregulates YY1, which induces the expression of PPARγ by inhibiting the expression of CHOP-10, leading to the accumulation of FFAs and triglyceride, and finally causing NASH; MiR-130a-3p promotes the apoptosis of HSCs and inhibits the production of collagen by inhibiting the TGF-β/SMAD signaling pathway, thereby improving the pathological process of the liver; miR-26a improves NAFLD by partially reducing IL-6 expression; MiR-146a-5p inhibits the activity and proliferation of HSCs by downregulating Wnt1 and Wnt5a, and the amount of Col-1 is decreased, thereby inhibiting the occurrence of fibrosis in the progression of NAFLD; lncRNA SRA aggravates hepatic steatosis by reducing mitochondrial β-oxidation. lncRNA MALAT1 upregulates its target C-X-C motif chemokine ligand 5 (CXCL5), promoting the development of inflammation and fibrosis in NASH; and lncRNA NONRATT013819.2 promotes fibrosis by upregulating the expression of lysyl oxidase (Lox).
